Dikicioglu2018 - Genome-scale metabolic model of Saccharomyces cerevisiae including comprehensive iron metabolism network (BioModels MODEL1709260000): Pyruvate metabolism
Organism: Saccharomyces cerevisiae S288C
31 reactions and 35 genes.
The model assigns no subsystems; reactions are grouped by the KEGG pathway of their KEGG reaction, so a group may be only a fragment of its pathway.

1. 2-isopropylmalate synthase (r_0024)
   3-methyl-2-oxobutanoate + acetyl-CoA + H2O -> 2-isopropylmalate + CoA + H+  (cytoplasm)
   Genes: LEU4 or LEU9
   Evidence: PMID 6090272

2. 2-isopropylmalate synthase (r_0025)
   3-methyl-2-oxobutanoate + acetyl-CoA + H2O -> 2-isopropylmalate + CoA + H+  (mitochondrion)
   Genes: LEU4
   Evidence: PMID 6090272

3. acetyl-Coa carboxylase (r_0108)
   acetyl-CoA + ATP + bicarbonate -> ADP + H+ + malonyl-CoA + phosphate  (mitochondrion)
   Genes: HFA1
   Evidence: PMID 14761959

4. acetyl-CoA carboxylase, reaction (r_0109)
   acetyl-CoA + ATP + bicarbonate -> ADP + H+ + malonyl-CoA + phosphate  (cytoplasm)
   Genes: BPL1 and ACC1

5. acetyl-CoA hydrolase (r_0111)
   acetyl-CoA + H2O -> acetate + CoA + H+  (mitochondrion)
   Genes: ACH1

6. aldehyde dehydrogenase (acetylaldehyde, NAD) (r_0174)
   acetaldehyde + H2O + NAD -> acetate + 2 H+ + NADH  (mitochondrion)
   Genes: ALD4
   Evidence: PMID 15256563

7. aldehyde dehydrogenase (acetylaldehyde, NADP) (r_0175)
   acetaldehyde + H2O + NADP(+) -> acetate + 2 H+ + NADPH  (mitochondrion)
   Genes: ALD5 or ALD4
   Evidence: PMID 15256563

8. fumarase (r_0451)
   fumarate + H2O <-> (S)-malate  (mitochondrion)
   Genes: FUM1
   Evidence: PMID 9627400

9. malate dehydrogenase (r_0713)
   (S)-malate + NAD <-> H+ + NADH + oxaloacetate  (mitochondrion)
   Genes: MDH1
   Evidence: PMID 9175438

10. malic enzyme (NAD) (r_0718)
   (S)-malate + NAD -> CO2 + NADH + pyruvate  (mitochondrion)
   Genes: MAE1
   Evidence: PMID 9603875, 15491864, 22851014

11. malic enzyme (NADP) (r_0719)
   (S)-malate + NADP(+) -> CO2 + NADPH + pyruvate  (mitochondrion)
   Genes: MAE1
   Evidence: PMID 9603875, 15491864, 22851014

12. fumarase, cytoplasmic (r_0452)
   fumarate + H2O <-> (S)-malate  (cytoplasm)
   Genes: FUM1
   Evidence: PMID 11585823, 20231875

13. malate dehydrogenase, cytoplasmic (r_0714)
   (S)-malate + NAD <-> H+ + NADH + oxaloacetate  (cytoplasm)
   Genes: MDH2
   Evidence: PMID 11914276

14. phosphoenolpyruvate carboxykinase (r_0884)
   ATP + oxaloacetate -> ADP + CO2 + phosphoenolpyruvate  (cytoplasm)
   Genes: PCK1

15. pyruvate kinase (r_0962)
   ADP + H+ + phosphoenolpyruvate -> ATP + pyruvate  (cytoplasm)
   Genes: CDC19 or PYK2
   Evidence: PMID 6185493

16. pyruvate carboxylase (r_0958)
   ATP + bicarbonate + pyruvate -> ADP + H+ + oxaloacetate + phosphate  (cytoplasm)
   Genes: PYC2 or PYC1

17. homocitrate synthase (r_0543)
   2-oxoglutarate + acetyl-CoA + H2O -> CoA + H+ + homocitrate  (nucleus)
   Genes: LYS21 or LYS20

18. hydroxyacylglutathione hydrolase (r_0554)
   (R)-S-lactoylglutathione + H2O -> (R)-lactate + glutathione + H+  (mitochondrion)
   Genes: GLO4

19. (R)-lactate:ferricytochrome-c 2-oxidoreductase (r_0002)
   (R)-lactate + 2 ferricytochrome c + 1e-14 hemeC -> 2 ferrocytochrome c + pyruvate + 1e-14 hemeC  (mitochondrion)
   Genes: (DLD2 and CYC7) or (DLD2 and CYC1)

20. (R)-lactate:ferricytochrome-c 2-oxidoreductase (r_0001)
   (R)-lactate [cytoplasm] + 2 ferricytochrome c [mitochondrion] + 1e-14 hemeC [mitochondrion] -> 2 ferrocytochrome c [mitochondrion] + pyruvate [cytoplasm] + 1e-14 hemeC [mitochondrion]
   Genes: (DLD1 and CYC7) or (DLD1 and CYC1) or (CYC7 and DLD3) or (DLD3 and CYC1)

21. (S)-lactate:ferricytochrome-c 2-oxidoreductase (r_0004)
   (S)-lactate [cytoplasm] + 2 ferricytochrome c [mitochondrion] + 1e-14 ferroheme b [mitochondrion] + 1e-14 hemeC [mitochondrion] -> 2 ferrocytochrome c [mitochondrion] + pyruvate [cytoplasm] + 1e-14 ferroheme b [mitochondrion] + 1e-14 hemeC [mitochondrion]
   Genes: (CYC7 and CYB2) or (CYC1 and CYB2)

22. L-lactaldehyde:NADP+ 1-oxidoreductase (r_0688)
   H+ + methylglyoxal + NADPH -> (S)-lactaldehyde + NADP(+)  (cytoplasm)
   Genes: GRE3 or GRE2
   Evidence: PMID 12722185

23. lactaldehyde dehydrogenase (r_0696)
   (S)-lactaldehyde + H2O + NAD -> (S)-lactate + 2 H+ + NADH  (cytoplasm)
   Evidence: PMID 3908097

24. aldehyde dehydrogenase (acetaldehyde, NADP) (r_0173)
   acetaldehyde + H2O + NADP(+) -> acetate + 2 H+ + NADPH  (cytoplasm)
   Genes: ALD6
   Evidence: PMID 15256563

25. malate synthase (r_0716)
   acetyl-CoA + glyoxylate + H2O -> (S)-malate + CoA + H+  (cytoplasm)
   Genes: DAL7 or MLS1

26. malate synthase (r_0717)
   acetyl-CoA + glyoxylate + H2O -> (S)-malate + CoA + H+  (peroxisome)
   Genes: MLS1
   Evidence: PMID 11846793

27. malate dehydrogenase, peroxisomal (r_0715)
   (S)-malate + NAD <-> H+ + NADH + oxaloacetate  (peroxisome)
   Genes: MDH3
   Evidence: PMID 9175438

28. acetaldehyde dehydrogenase (r_2116)
   acetaldehyde + H2O + NAD -> acetate + H+ + NADH  (cytoplasm)
   Genes: ALD2

29. coenzyme A: cytoplasm to LP (r_2125)
   CoA [cytoplasm] <-> CoA [lipid particle]
   Evidence: PMID 22672422

30. hydroxyacylglutathione hydrolase (r_0553)
   (R)-S-lactoylglutathione + H2O -> (R)-lactate + glutathione + H+  (cytoplasm)
   Genes: GLO2

31. lactoylglutathione lyase (r_0697)
   glutathione + methylglyoxal -> (R)-S-lactoylglutathione  (cytoplasm)
   Genes: GLO1

Genes: DLD1, CYC7, CYC1, DLD3, DLD2, CYB2, LEU4, LEU9, HFA1, BPL1, ACC1, ACH1, ALD6, ALD4, ALD5, FUM1, LYS21, LYS20, GLO2, GLO4, GRE3, GRE2, GLO1, MDH1, MDH2, MDH3, DAL7, MLS1, MAE1, PCK1, PYC2, PYC1, CDC19, PYK2, ALD2